Pathway figure: Kyoto Encyclopedia of Genes and Genomes (KEGG) pathway analysis of cytokine-cytokine receptor interactions in the lungs of Trichinella spiralis (Ts) plus respiratory syncytial virus (RSV) mice
Paper: Transcriptomic profiling reveals Trichinella spiralis-mediated attenuation of respiratory syncytial virus-induced inflammation in mice. Ki Back Chu, et al. Parasites Hosts Dis. 2026 Jan;64(1). PMC12890556, F5
Candidate Homo sapiens genes, from OCR of the figure and alias matching: GDF2, IL4, EPO, LEP, EDA, INHA, MSTN, NODAL, AMH

Caption: Kyoto Encyclopedia of Genes and Genomes (KEGG) pathway analysis of cytokine-cytokine receptor interactions in the lungs of Trichinella spiralis (Ts) plus respiratory syncytial virus (RSV) mice. Differentially expressed genes identified from RNA sequencing data were mapped onto the KEGG pathway mmu04060 using KEGG Mapper. Genes upregulated or downregulated in the Ts-RSV group relative to RSV control group are indicated in red and blue, respectively. Pathway map modified from KEGG with permission from Kanehisa Laboratories [18]
